Relations of Homo sapiens KRT17P3 in Comparative Toxicogenomics Database, through Pathway Commons

KRT17P3 is affected by S-(1,2-dichlorovinyl)-L-cysteine [PMID 35811015]; aristolochic acid A [PMID 33212167]; butan-1-ol [PMID 29432896]; chloropicrin [PMID 26352163, 28476498]; ethanol [PMID 29432896]; isobutanol [PMID 29432896]; lipopolysaccharide [PMID 35811015].